Okadaic Acid
Chlorocebus aethiops, Comparative Toxicogenomics Database, MeSH D019319

Okadaic Acid results in decreased activity of protein:
- NR1I2 (PMID 15710363)

Effects on cell and tissue processes:
- Okadaic Acid results in increased apoptotic process, in COS Cells (PMID 9637713)
- Ursodeoxycholic Acid inhibits the reaction [Okadaic Acid results in increased apoptotic process], in COS Cells (PMID 9637713)
